One subsystem of Curated model of A. baumannii ATCC 19606 (BioModels MODEL2406250008), a genome-scale metabolic model of Acinetobacter baumannii ATCC 19606 = CIP 70.34 = JCM 6841: 509 reactions and 482 genes (part 1 of 4).

1. ATP:NAD+ 2'-phosphotransferase, EC 2.7.1.23
   NAD+ + ATP → NADP+ + ADP  (cytoplasm)
   Genes: PROKKA_02344

2. ATP:nicotinamide-nucleotide adenylyltransferase, EC 2.7.7.1, 2.7.7.18
   ATP + Nicotinamide D-ribonucleotide → Diphosphate + NAD+  (cytoplasm)
   Genes: PROKKA_02024

3. ATP:UDP phosphotransferase, EC 2.7.4.6
   UDP + ATP ⇌ UTP + ADP  (cytoplasm)
   Genes: PROKKA_00620

4. UTP:alpha-D-glucose-1-phosphate uridylyltransferase, EC 2.7.7.9, 2.7.7.64
   D-Glucose 1-phosphate + UTP → UDP-glucose + Diphosphate  (cytoplasm)
   Genes: PROKKA_01042

5. UDP-glucose:NAD+ 6-oxidoreductase, EC 1.1.1.22
   UDP-glucose + 2 NAD+ + H2O → UDP-glucuronate + 2 NADH + 2 H+  (cytoplasm)
   Genes: PROKKA_01041

6. UDP-glucose 4-epimerase, EC 5.1.3.2
   UDP-glucose ⇌ UDP-alpha-D-galactose  (cytoplasm)
   Genes: PROKKA_01039 or PROKKA_02634 or PROKKA_00985

7. UDPglucose:D-glucose-6-phosphate 1-alpha-D-glucosyltransferase, EC 2.4.1.15
   UDP-glucose + alpha-D-Glucose 6-phosphate ⇌ UDP + alpha,alpha'-Trehalose 6-phosphate  (cytoplasm)
   Genes: PROKKA_00392

8. Trehalose-6-phosphate phosphohydrolase, EC 3.1.3.12
   alpha,alpha'-Trehalose 6-phosphate + H2O → alpha,alpha-Trehalose + Orthophosphate  (cytoplasm)
   Genes: PROKKA_00391

9. UTP:ammonia ligase (ADP-forming), EC 6.3.4.2
   ATP + UTP + Ammonia → ADP + Orthophosphate + CTP  (cytoplasm)
   Genes: PROKKA_02734

10. ATP:CDP phosphotransferase, EC 2.7.4.6
   CDP + ATP ⇌ CTP + ADP  (cytoplasm)
   Genes: PROKKA_00620

11. CTP aminohydrolase, EC 6.3.4.2
   CTP + H2O → UTP + Ammonia  (cytoplasm)
   Genes: PROKKA_00410

12. UTP:L-glutamine amido-ligase (ADP-forming), EC 6.3.4.2
   UTP + L-Glutamine + ATP + H2O → L-Glutamate + CTP + ADP + Orthophosphate  (cytoplasm)
   Genes: PROKKA_02734

13. L-glutamate:NAD+ oxidoreductase (transaminating), EC 1.4.1.14
   2 L-Glutamate + NAD+ → L-Glutamine + 2-Oxoglutarate + NADH + H+  (cytoplasm)
   Genes: PROKKA_01458 and PROKKA_01459

14. L-Alanine:2-oxoglutarate aminotransferase, EC 2.6.1.2
   2-Oxoglutarate + L-Alanine ⇌ Pyruvate + L-Glutamate  (cytoplasm)
   Genes: PROKKA_03209

15. (S)-Lactate:ferricytochrome-c 2-oxidoreductase, EC 1.1.2.3
   (S)-Lactate + 2 Ferricytochrome c ⇌ Pyruvate + 2 Ferrocytochrome c + 2 H+  (cytoplasm)
   Genes: PROKKA_01035

16. ATP:pyruvate,water phosphotransferase, EC 2.7.9.2
   ATP + Pyruvate + H2O → AMP + Phosphoenolpyruvate + Orthophosphate  (cytoplasm)
   Genes: PROKKA_02477

17. 2-phospho-D-glycerate hydro-lyase (phosphoenolpyruvate-forming), EC 4.2.1.11
   2-Phospho-D-glycerate ⇌ Phosphoenolpyruvate + H2O  (cytoplasm)
   Genes: PROKKA_02736

18. Phosphoenolpyruvate:UDP-N-acetyl-D-glucosamine 1-carboxyvinyl-transferase, EC 2.5.1.7
   UDP-N-acetyl-alpha-D-glucosamine + Phosphoenolpyruvate → UDP-N-acetyl-3-(1-carboxyvinyl)-D-glucosamine + Orthophosphate  (cytoplasm)
   Genes: PROKKA_00513

19. UDP-N-acetylmuramate:NADP+ oxidoreductase, EC 1.3.1.98
   UDP-N-acetyl-3-(1-carboxyvinyl)-D-glucosamine + NADPH + H+ → UDP-N-acetylmuramate + NADP+  (cytoplasm)
   Genes: PROKKA_02600

20. UDP-N-acetylmuramate:L-alanine ligase (ADP-forming), EC 6.3.2.8
   UDP-N-acetylmuramate + L-Alanine + ATP → ADP + Orthophosphate + UDP-N-acetylmuramoyl-L-alanine  (cytoplasm)
   Genes: PROKKA_01235

21. UDP-N-acetylmuramoyl-L-alanine:D-glutamate ligase(ADP-forming), EC 6.3.2.9
   UDP-N-acetylmuramoyl-L-alanine + D-Glutamate + ATP → UDP-N-acetylmuramoyl-L-alanyl-D-glutamate + ADP + Orthophosphate  (cytoplasm)
   Genes: PROKKA_00879

22. Phosphoenolpyruvate:D-erythrose-4-phosphate C-(1-carboxyvinyl)transferase (phosphate hydrolysing, 2-carboxy-2-oxoethyl-forming), EC 2.5.1.54
   D-Erythrose 4-phosphate + Phosphoenolpyruvate → Orthophosphate + 2-Dehydro-3-deoxy-D-arabino-heptonate 7-phosphate  (cytoplasm)
   Genes: PROKKA_02725 or PROKKA_03014

23. 2-Dehydro-3-deoxy-D-arabino-heptonate 7-phosphate phosphate-lyase (cyclyzing), EC 4.2.3.4
   2-Dehydro-3-deoxy-D-arabino-heptonate 7-phosphate → 3-Dehydroquinate + Orthophosphate  (cytoplasm)
   Genes: PROKKA_01456

24. 3-Dehydroquinate hydro-lyase, EC 4.2.1.10
   3-Dehydroquinate ⇌ 3-Dehydroshikimate + H2O  (cytoplasm)
   Genes: PROKKA_02611 or PROKKA_02749

25. Shikimate:NADP+ 3-oxidoreductase, EC 1.1.1.25, 1.1.1.282
   3-Dehydroshikimate + NADPH → Shikimate + NADP+ + H+  (cytoplasm)
   Genes: PROKKA_01533

26. ATP:shikimate 3-phosphotransferase, EC 2.7.1.71
   Shikimate + ATP → ADP + Shikimate 3-phosphate  (cytoplasm)
   Genes: PROKKA_01455

27. Phosphoenolpyruvate:3-phosphoshikimate 5-O-(1-carboxyvinyl)-transferase, EC 2.5.1.19
   Shikimate 3-phosphate + Phosphoenolpyruvate → 5-O-(1-Carboxyvinyl)-3-phosphoshikimate + Orthophosphate  (cytoplasm)
   Genes: PROKKA_02351

28. 5-O-(1-Carboxyvinyl)-3-phosphoshikimate phosphate-lyase (chorismate-forming), EC 4.2.3.5
   5-O-(1-Carboxyvinyl)-3-phosphoshikimate → Orthophosphate + Chorismate  (cytoplasm)
   Genes: PROKKA_02984

29. chorismate pyruvate-lyase (amino-accepting, EC 4.1.3.27
   Chorismate + Ammonia → Anthranilate + Pyruvate + H2O  (cytoplasm)
   Genes: PROKKA_02195 or PROKKA_00852

30. 4-hydroxy-2-oxoglutarate glyoxylate-lyase (pyruvate-forming), EC 4.1.3.16
   (4R)-4-Hydroxy-2-oxoglutarate ⇌ Pyruvate + Glyoxylate  (cytoplasm)
   Genes: PROKKA_00632

31. (S)-Lactate:NAD+ oxidoreductase, EC 1.1.1.27
   (S)-Lactate + NAD+ ⇌ Pyruvate + NADH + H+  (cytoplasm)
   Genes: PROKKA_02376

32. L-Alanine:3-oxopropanoate aminotransferase, EC 2.6.1.18
   L-Alanine + 3-Oxopropanoate ⇌ Pyruvate + beta-Alanine  (cytoplasm)
   Genes: PROKKA_02390

33. L-Valine:pyruvate aminotransferase, EC 2.6.1.66
   Pyruvate + L-Valine ⇌ L-Alanine + 3-Methyl-2-oxobutanoic acid  (cytoplasm)
   Genes: PROKKA_03209

34. Alanine racemase, EC 5.1.1.1
   L-Alanine ⇌ D-Alanine  (cytoplasm)
   Genes: PROKKA_02466 or PROKKA_01006

35. D-alanine:D-alanine ligase (ADP-forming), EC 6.3.2.4
   2 D-Alanine + ATP → D-Alanyl-D-alanine + ADP + Orthophosphate  (cytoplasm)
   Genes: PROKKA_01234

36. 3-Hydroxy-L-kynurenine hydrolase, EC 3.7.1.3
   3-Hydroxy-L-kynurenine + H2O ⇌ 3-Hydroxyanthranilate + L-Alanine  (cytoplasm)
   Genes: PROKKA_02669

37. 6-Carboxyhexanoyl-CoA:L-alanine C-carboxyhexanoyltransferase (decarboxylating), EC 2.3.1.47
   L-Alanine + 6-Carboxyhexanoyl-CoA ⇌ CO2 + CoA + 8-Amino-7-oxononanoate  (cytoplasm)
   Genes: PROKKA_00388

38. S-Adenosyl-L-methionine:8-amino-7-oxononanoate aminotransferase, EC 2.6.1.62
   S-Adenosyl-L-methionine + 8-Amino-7-oxononanoate ⇌ S-Adenosyl-4-methylthio-2-oxobutanoate + 7,8-Diaminononanoate  (cytoplasm)
   Genes: PROKKA_00389

39. 7,8-Diaminononanoate:carbon-dioxide cyclo-ligase, EC 6.3.3.3
   CO2 + 7,8-Diaminononanoate + ATP ⇌ Dethiobiotin + Orthophosphate + ADP  (cytoplasm)
   Genes: PROKKA_00386

40. (2-Aminoethyl)phosphonate:pyruvate aminotransferase, EC 2.6.1.37
   2-Aminoethylphosphonate + Pyruvate ⇌ Phosphonoacetaldehyde + L-Alanine  (cytoplasm)
   Genes: PROKKA_03715

41. L-cysteine:[ThiI] sulfurtransferase, EC 2.8.1.7
   L-Cysteine + [Enzyme]-cysteine ⇌ L-Alanine + [Enzyme]-S-sulfanylcysteine  (cytoplasm)
   Genes: PROKKA_03046

42. protein N6-(octanoyl)lysine:sulfur sulfurtransferase, EC 2.8.1.8
   2 S-Adenosyl-L-methionine + Protein N6-(octanoyl)lysine + 2 L-Cysteine ⇌ 2 L-Methionine + 2 5'-Deoxyadenosine + Protein N6-(lipoyl)lysine + 2 L-Alanine  (cytoplasm)
   Genes: PROKKA_02219 and PROKKA_02980

43. thiocarboxylated molybdopterin synthase:cyclic pyranopterin phosphate sulfurtransferase, EC 2.8.1.12
   2 L-Cysteine + Precursor Z ⇌ Molybdopterin + 2 L-Alanine  (cytoplasm)
   Genes: PROKKA_02623 and PROKKA_02624

44. ATP:molybdopterin adenylyltransferase, EC 2.7.7.75
   ATP + Molybdopterin → Diphosphate + Adenylated molybdopterin  (cytoplasm)
   Genes: PROKKA_02625

45. ATP:L-methionine S-adenosyltransferase, EC 2.5.1.6
   L-Methionine + ATP + H2O → Diphosphate + Orthophosphate + S-Adenosyl-L-methionine  (cytoplasm)
   Genes: PROKKA_03139

46. S-adenosyl-L-methionine:uroporphyrin-III C-methyltransferase, EC 2.1.1.107
   2 S-Adenosyl-L-methionine + Uroporphyrinogen III → 2 S-Adenosyl-L-homocysteine + Precorrin 2  (cytoplasm)
   Genes: PROKKA_01866

47. S-Adenosyl-L-homocysteine homocysteinylribohydrolase, EC 3.2.2.9
   S-Adenosyl-L-homocysteine + H2O → S-Ribosyl-L-homocysteine + Adenine  (cytoplasm)
   Genes: PROKKA_00413 or PROKKA_01106

48. AMP:diphosphate phospho-D-ribosyltransferase, EC 2.4.2.8
   Adenine + 5-Phospho-alpha-D-ribose 1-diphosphate → AMP + Diphosphate  (cytoplasm)
   Genes: PROKKA_01614 or PROKKA_01161

49. S-adenosyl-L-methionine:DNA (cytosine-5-)-methyltransferase, EC 2.1.1.37
   S-Adenosyl-L-methionine + DNA cytosine ⇌ S-Adenosyl-L-homocysteine + DNA 5-methylcytosine  (cytoplasm)
   Genes: PROKKA_03382 or PROKKA_02861

50. S-adenosyl-L-methionine:malonyl-[acyl-carrier protein] O-methyltransferase, EC 2.1.1.197
   S-Adenosyl-L-methionine + Malonyl-[acyl-carrier protein] ⇌ S-Adenosyl-L-homocysteine + Malonyl-[acp] methyl ester  (cytoplasm)
   Genes: PROKKA_00387

51. malonyl-[acyl-carrier protein]-methyl-ester:malonyl-[acyl-carrier protein]  C-acyltransferase, EC 2.3.1.41, 2.3.1.179
   Malonyl-[acyl-carrier protein] + Malonyl-[acp] methyl ester → CO2 + Acyl-carrier protein + 3-Ketoglutaryl-[acp] methyl ester  (cytoplasm)
   Genes: PROKKA_01021

52. Acetyl-CoA:[acyl-carrier-protein] S-acetyltransferase, EC 2.3.1.38, 2.3.1.85, 2.3.1.86, 2.3.1.-
   Acetyl-CoA + Acyl-carrier protein → Acetyl-[acyl-carrier protein] + CoA  (cytoplasm)
   Genes: PROKKA_03462

53. Acyl-[acyl-carrier-protein]:malonyl-[acyl-carrier-protein] C-acyltransferase (decarboxylating), EC 2.3.1.41, 2.3.1.85, 2.3.1.86, 2.3.1.179, 2.3.1.-
   Malonyl-[acyl-carrier protein] + Acetyl-[acyl-carrier protein] ⇌ CO2 + Acyl-carrier protein + Acetoacetyl-[acp]  (cytoplasm)
   Genes: PROKKA_01021

54. Malonyl-CoA:[acyl-carrier-protein] S-malonyltransferase, EC 2.3.1.39, 2.3.1.85, 2.3.1.86, 2.3.1.-
   Malonyl-CoA + Acyl-carrier protein ⇌ Malonyl-[acyl-carrier protein] + CoA  (cytoplasm)
   Genes: PROKKA_03248 and PROKKA_00378

55. dodecanoyl-[acyl-carrier-protein]:malonyl-[acyl-carrier-protein] C-acyltransferase (decarboxylating), EC 2.3.1.41, 2.3.1.85, 2.3.1.86, 2.3.1.179, 2.3.1.-
   Malonyl-[acyl-carrier protein] + Dodecanoyl-[acyl-carrier protein] → CO2 + Acyl-carrier protein + 3-Oxotetradecanoyl-[acp]  (cytoplasm)
   Genes: PROKKA_01021

56. Lauroyl-KDO2-lipid IV(A) + Acyl-carrier protein REVERSIBLE_RXN_SIGN Dodecanoyl-[acyl-carrier protein] + Di[3-deoxy-D-manno-octulosonyl]-lipid IV(A) Lauroyl-KDO2-lipid IV(A) + Acyl-carrier protein, EC 2.3.1.-
   Acyl-carrier protein + Lauroyl-KDO2-lipid IV(A) ⇌ Dodecanoyl-[acyl-carrier protein] + Di[3-deoxy-D-manno-octulosonyl]-lipid IV(A)  (cytoplasm)
   Genes: PROKKA_03584

57. octanoyl-[acp]:protein N6-octanoyltransferase, EC 2.3.1.181
   Octanoyl-[acp] + Apoprotein ⇌ Acyl-carrier protein + Protein N6-(octanoyl)lysine  (cytoplasm)
   Genes: PROKKA_01873

58. butyryl-[acyl-carrier protein]:malonyl-[acyl-carrier-protein] C-acyltransferase (decarboxylating), EC 2.3.1.41, 2.3.1.85, 2.3.1.86, 2.3.1.179, 2.3.1.-
   Malonyl-[acyl-carrier protein] + Butyryl-[acp] → CO2 + Acyl-carrier protein + 3-Oxohexanoyl-[acp]  (cytoplasm)
   Genes: PROKKA_01021

59. hexanoyl-[acyl-carrier protein]:malonyl-[acyl-carrier-protein] C-acyltransferase (decarboxylating), EC 2.3.1.41, 2.3.1.85, 2.3.1.86, 2.3.1.179, 2.3.1.-
   Malonyl-[acyl-carrier protein] + Hexanoyl-[acp] → CO2 + Acyl-carrier protein + 3-Oxooctanoyl-[acp]  (cytoplasm)
   Genes: PROKKA_01021

60. Octanoyl-[acyl-carrier protein]:malonyl-[acyl-carrier-protein] C-acyltransferase (decarboxylating), EC 2.3.1.41, 2.3.1.85, 2.3.1.86, 2.3.1.179, 2.3.1.-
   Malonyl-[acyl-carrier protein] + Octanoyl-[acp] → CO2 + Acyl-carrier protein + 3-Oxodecanoyl-[acp]  (cytoplasm)
   Genes: PROKKA_01021

61. Decanoyl-[acyl-carrier protein]:malonyl-[acyl-carrier-protein] C-acyltransferase (decarboxylating), EC 2.3.1.41, 2.3.1.85, 2.3.1.86, 2.3.1.179, 2.3.1.-
   Malonyl-[acyl-carrier protein] + Decanoyl-[acp] → CO2 + Acyl-carrier protein + 3-Oxododecanoyl-[acp]  (cytoplasm)
   Genes: PROKKA_01021

62. Tetradecanoyl-[acyl-carrier protein]:malonyl-[acyl-carrier-protein] C-acyltransferase (decarboxylating), EC 2.3.1.41, 2.3.1.85, 2.3.1.86, 2.3.1.179, 2.3.1.-
   Malonyl-[acyl-carrier protein] + Tetradecanoyl-[acp] → CO2 + Acyl-carrier protein + 3-Oxohexadecanoyl-[acp]  (cytoplasm)
   Genes: PROKKA_01021

63. glutaryl-[acp]-methyl-ester:malonyl-[acyl-carrier protein] C-acyltransferase (decarboxylating), EC 2.3.1.41, 2.3.1.179
   Malonyl-[acyl-carrier protein] + Glutaryl-[acp] methyl ester → CO2 + Acyl-carrier protein + 3-Ketopimeloyl-[acp] methyl ester  (cytoplasm)
   Genes: PROKKA_01021

64. S-Adenosyl-L-methionine:uroporphyrin-III C-methyltransferase, EC 1.3.1.76
   Precorrin 2 + NAD+ → NADH + Sirohydrochlorin + H+  (cytoplasm)
   Genes: PROKKA_01866

65. S-Adenosyl-L-methionine:uroporphyrin-III C-methyltransferase, EC 4.99.1.4
   Sirohydrochlorin + Fe2+ → Siroheme + 2 H+  (cytoplasm)
   Genes: PROKKA_01866

66. menaquinone biosynthesis methyltransferase, EC 2.1.1.163
   2-Phytyl-1,4-naphthoquinone + S-Adenosyl-L-methionine → Phylloquinone + S-Adenosyl-L-homocysteine  (cytoplasm)
   Genes: PROKKA_00776

67. GTP 3',8-cyclase [(8S)-3',8-cyclo-7,8-dihydroguanosine 5'-triphosphate-forming], EC 4.1.99.22
   GTP + S-Adenosyl-L-methionine + FADH2 → (8S)-3',8-Cyclo-7,8-dihydroguanosine 5'-triphosphate + 5'-Deoxyadenosine + L-Methionine + FAD  (cytoplasm)
   Genes: PROKKA_02622 or PROKKA_02912

68. 5-Methyltetrahydrofolate:L-homocysteine S-methyltransferase, EC 2.1.1.13
   L-Homocysteine + 5-Methyltetrahydrofolate ⇌ Tetrahydrofolate + L-Methionine  (cytoplasm)
   Genes: PROKKA_00234

69. 5,10-Methylenetetrahydrofolate:glycine hydroxymethyltransferase, EC 2.1.2.1
   Tetrahydrofolate + L-Serine + H2O ⇌ Glycine + 5,10-Methylenetetrahydrofolate  (cytoplasm)
   Genes: PROKKA_02319

70. gamma-L-glutamyl-L-cysteine:glycine ligase (ADP-forming), EC 6.3.2.3
   ATP + gamma-L-Glutamyl-L-cysteine + Glycine → ADP + Orthophosphate + Glutathione  (cytoplasm)
   Genes: PROKKA_01237

71. Glutathione gamma-glutamylaminopeptidase, EC 2.3.2.2
   Glutathione + H2O → Cys-Gly + L-Glutamate  (cytoplasm)
   Genes: PROKKA_00137

72. L-Glutamate:NADP+ oxidoreductase (transaminating), EC 1.4.1.13
   2 L-Glutamate + NADP+ → L-Glutamine + 2-Oxoglutarate + NADPH + H+  (cytoplasm)
   Genes: PROKKA_02603 and PROKKA_01459

73. L-Aspartate:2-oxoglutarate aminotransferase, EC 2.6.1.1
   Oxaloacetate + L-Glutamate ⇌ L-Aspartate + 2-Oxoglutarate  (cytoplasm)
   Genes: PROKKA_02062

74. L-Phenylalanine:2-oxoglutarate aminotransferase, EC 2.6.1.1, 2.6.1.5, 2.6.1.9, 2.6.1.57
   L-Phenylalanine + 2-Oxoglutarate ⇌ Phenylpyruvate + L-Glutamate  (cytoplasm)
   Genes: PROKKA_00510 or PROKKA_02062 or PROKKA_01033

75. L-glutamate:NAD+ oxidoreductase (deaminating), EC 1.4.1.2, 1.4.1.3
   L-Glutamate + NAD+ + H2O → 2-Oxoglutarate + Ammonia + NADH + H+  (cytoplasm)
   Genes: PROKKA_01509 or PROKKA_00288

76. L-tyrosine:2-oxoglutarate aminotransferase, EC 2.6.1.1, 2.6.1.5, 2.6.1.9, 2.6.1.57
   3-(4-Hydroxyphenyl)pyruvate + L-Glutamate ⇌ 2-Oxoglutarate + L-Tyrosine  (cytoplasm)
   Genes: PROKKA_00510 or PROKKA_02062 or PROKKA_01033

77. L-Leucine:2-oxoglutarate aminotransferase, EC 2.6.1.6, 2.6.1.42, 2.6.1.67
   4-Methyl-2-oxopentanoate + L-Glutamate ⇌ 2-Oxoglutarate + L-Leucine  (cytoplasm)
   Genes: PROKKA_01760

78. L-Valine:2-oxoglutarate aminotransferase, EC 2.6.1.6, 2.6.1.42
   3-Methyl-2-oxobutanoic acid + L-Glutamate ⇌ 2-Oxoglutarate + L-Valine  (cytoplasm)
   Genes: PROKKA_01760

79. 4-aminobutanoate:2-oxoglutarate aminotransferase, EC 2.6.1.19
   4-Aminobutanoate + 2-Oxoglutarate ⇌ Succinate semialdehyde + L-Glutamate  (cytoplasm)
   Genes: PROKKA_01364

80. L-Glutamate:NADP+ oxidoreductase (deaminating), EC 1.4.1.3, 1.4.1.4, 1.4.1.13
   L-Glutamate + NADP+ + H2O → 2-Oxoglutarate + Ammonia + NADPH + H+  (cytoplasm)
   Genes: PROKKA_01509 or PROKKA_00288

81. L-Isoleucine:2-oxoglutarate aminotransferase, EC 2.6.1.42
   L-Isoleucine + 2-Oxoglutarate ⇌ (S)-3-Methyl-2-oxopentanoic acid + L-Glutamate  (cytoplasm)
   Genes: PROKKA_01760

82. L-Glutamate:ammonia ligase (ADP-forming), EC 6.3.1.2
   L-Glutamate + Ammonia + ATP → L-Glutamine + ADP + Orthophosphate  (cytoplasm)
   Genes: PROKKA_02198 or PROKKA_02507

83. L-glutamine amidohydrolase, EC 3.5.1.2, 3.5.1.38
   L-Glutamine + H2O → L-Glutamate + Ammonia  (cytoplasm)
   Genes: PROKKA_00117 or PROKKA_00973

84. Aacetyl-CoA:L-glutamate N-acetyltransferase, EC 2.3.1.1
   L-Glutamate + Acetyl-CoA → CoA + N-Acetyl-L-glutamate  (cytoplasm)
   Genes: PROKKA_00486 or PROKKA_01113

85. N2-Acetyl-L-ornithine:L-glutamate N-acetyltransferase, EC 2.3.1.35
   N-Acetylornithine + L-Glutamate ⇌ L-Ornithine + N-Acetyl-L-glutamate  (cytoplasm)
   Genes: PROKKA_00486

86. Carbamoyl-phosphate:L-ornithine carbamoyltransferase, EC 2.1.3.3
   L-Ornithine + Carbamoyl phosphate ⇌ L-Citrulline + Orthophosphate  (cytoplasm)
   Genes: PROKKA_02643

87. L-Citrulline:L-aspartate ligase (AMP-forming), EC 6.3.4.5
   L-Citrulline + L-Aspartate + ATP → AMP + Diphosphate + N-(L-Arginino)succinate  (cytoplasm)
   Genes: PROKKA_00037

88. 2-(Nomega-L-arginino)succinate arginine-lyase (fumarate-forming), EC 4.3.2.1
   N-(L-Arginino)succinate → Fumarate + L-Arginine  (cytoplasm)
   Genes: PROKKA_00866

89. (S)-malate hydro-lyase (fumarate-forming), EC 4.2.1.2
   Fumarate + H2O ⇌ (S)-Malate  (cytoplasm)
   Genes: PROKKA_02635 or PROKKA_00636

90. (S)-malate:NAD+ oxidoreductase (decarboxylating), EC 1.1.1.38, 1.1.1.39
   (S)-Malate + NAD+ → Pyruvate + CO2 + NADH + H+  (cytoplasm)
   Genes: PROKKA_00964 or PROKKA_02211

91. 3-Mercaptopyruvate:cyanide sulfurtransferase, EC 2.8.1.2
   Sulfite + Mercaptopyruvate ⇌ Pyruvate + Thiosulfate  (cytoplasm)
   Genes: PROKKA_01278

92. 1-Deoxy-D-xylulose-5-phosphate pyruvate-lyase (carboxylating), EC 2.2.1.7
   Pyruvate + D-Glyceraldehyde 3-phosphate → 1-Deoxy-D-xylulose 5-phosphate + CO2  (cytoplasm)
   Genes: PROKKA_01536

93. 1-Deoxy-D-xylulose-5-phosphate isomeroreductase, EC 1.1.1.267
   1-Deoxy-D-xylulose 5-phosphate + NADPH + H+ → 2-C-Methyl-D-erythritol 4-phosphate + NADP+  (cytoplasm)
   Genes: PROKKA_02652

94. CTP: 2-C-Methyl-D-erythritol 4-phosphate cytidylyltransferase, EC 2.7.7.60
   2-C-Methyl-D-erythritol 4-phosphate + CTP → 4-(Cytidine 5'-diphospho)-2-C-methyl-D-erythritol + Diphosphate  (cytoplasm)
   Genes: PROKKA_02739

95. pyridoxine 5'-phosphate synthase, EC 2.6.99.2
   3-Amino-2-oxopropyl phosphate + 1-Deoxy-D-xylulose 5-phosphate → Pyridoxine phosphate + Orthophosphate + 2 H2O  (cytoplasm)
   Genes: PROKKA_02053

96. Pyridoxine 5-phosphate:oxygen oxidoreductase, EC 1.4.3.5
   Pyridoxine phosphate + Oxygen → Pyridoxal phosphate + Hydrogen peroxide  (cytoplasm)
   Genes: PROKKA_01218

97. Pyridoxal-5'-phosphate phosphohydrolase, EC 3.1.3.74
   Pyridoxal phosphate + H2O → Pyridoxal + Orthophosphate  (cytoplasm)
   Genes: PROKKA_00493

98. 1-deoxy-D-xylulose 5-phosphate:thiol sulfurtransferase, EC 2.8.1.10
   1-Deoxy-D-xylulose 5-phosphate + Iminoglycine + Thiocarboxy-[sulfur-carrier protein] ⇌ 2 H2O + Sulfur-carrier protein + 2-[(2R,5Z)-2-Carboxy-4-methylthiazol-5(2H)-ylidene]ethyl phosphate  (cytoplasm)
   Genes: PROKKA_02358

99. O3-acetyl-L-serine:thiosulfate 2-amino-2-carboxyethyltransferase (reducing, L-cysteine-forming), EC 2.5.1.47, 2.5.1.49
   O-Acetyl-L-serine + Thiosulfate + Thioredoxin + H+ → L-Cysteine + Sulfite + Thioredoxin disulfide + Acetate  (cytoplasm)
   Genes: PROKKA_00932 or PROKKA_00566 or PROKKA_01420

100. Acetate:CoA ligase (AMP-forming), EC 6.2.1.1
   ATP + Acetate + CoA → AMP + Diphosphate + Acetyl-CoA  (cytoplasm)
   Genes: PROKKA_02495 or PROKKA_01207 or PROKKA_00999

101. acetyl-CoA:phosphate acetyltransferase, EC 2.3.1.8
   Acetyl-CoA + Orthophosphate ⇌ Acetyl phosphate + CoA  (cytoplasm)
   Genes: PROKKA_00635

102. ATP:acetate phosphotransferase, EC 2.7.2.1, 2.7.2.15
   Acetyl phosphate + ADP → Acetate + ATP  (cytoplasm)
   Genes: PROKKA_00634

103. O-acetyl-L-homoserine:hydrogen sulfide S-(3-amino-3-carboxypropyl)transferase, EC 2.5.1.49
   O-Acetyl-L-homoserine + Hydrogen sulfide ⇌ L-Homocysteine + Acetate  (cytoplasm)
   Genes: PROKKA_01420

104. succinyl-CoA:acetate CoA-transferase, EC 2.8.3.18
   Acetate + Succinyl-CoA ⇌ Acetyl-CoA + Succinate  (cytoplasm)
   Genes: PROKKA_01414

105. Acetyl-CoA:oxaloacetate C-acetyltransferase (thioester-hydrolysing), EC 2.3.3.1
   Acetyl-CoA + H2O + Oxaloacetate → CoA + Citrate  (cytoplasm)
   Genes: PROKKA_01880 or PROKKA_01030

106. citrate hydroxymutase, EC 4.2.1.3
   Citrate ⇌ Isocitrate  (cytoplasm)
   Genes: PROKKA_00585 or PROKKA_02514 or PROKKA_01029

107. Isocitrate:NADP+ oxidoreductase (decarboxylating), EC 1.1.1.42
   Isocitrate + NADP+ → NADPH + 2-Oxoglutarate + CO2 + H+  (cytoplasm)
   Genes: PROKKA_02091 or PROKKA_02093

108. 3-sulfino-L-alanine:2-oxoglutarate aminotransferase, EC 2.6.1.1
   3-Sulfino-L-alanine + 2-Oxoglutarate → 3-Sulfinylpyruvate + L-Glutamate  (cytoplasm)
   Genes: PROKKA_02062

109. Glutamate racemase, EC 5.1.1.3
   D-Glutamate ⇌ L-Glutamate  (cytoplasm)
   Genes: PROKKA_01294 or PROKKA_00750

110. L-glutamate:L-cysteine gamma-ligase (ADP-forming), EC 6.3.2.2
   ATP + L-Glutamate + L-Cysteine → ADP + Orthophosphate + gamma-L-Glutamyl-L-cysteine  (cytoplasm)
   Genes: PROKKA_01266

111. 7,8-dihydropteroate:L-glutamate ligase (ADP-forming), EC 6.3.2.12, 6.3.2.17
   Dihydropteroate + ATP + L-Glutamate → ADP + Orthophosphate + Dihydrofolate  (cytoplasm)
   Genes: PROKKA_01721

112. 5,6,7,8-Tetrahydrofolate:NAD+ oxidoreductase, EC 1.5.1.3
   Dihydrofolate + NADH + H+ → NAD+ + Tetrahydrofolate  (cytoplasm)
   Genes: PROKKA_00670

113. 10-Formyltetrahydrofolate:5'-phosphoribosyl-5-amino-4-imidazolecarboxamide formyltransferase, EC 2.1.2.3
   1-(5'-Phosphoribosyl)-5-amino-4-imidazolecarboxamide + 10-Formyltetrahydrofolate ⇌ 1-(5'-Phosphoribosyl)-5-formamido-4-imidazolecarboxamide + Tetrahydrofolate  (cytoplasm)
   Genes: PROKKA_02455

114. IMP 1,2-hydrolase (decyclizing), EC 2.1.2.3, 3.5.4.10
   1-(5'-Phosphoribosyl)-5-formamido-4-imidazolecarboxamide ⇌ IMP + H2O  (cytoplasm)
   Genes: PROKKA_02455

115. Inosine 5'-monophosphate phosphohydrolase, EC 3.1.3.5
   IMP + H2O → Inosine + Orthophosphate  (cytoplasm)
   Genes: PROKKA_02917 or PROKKA_02138 or PROKKA_02874

116. IMP:NAD+ oxidoreductase, EC 1.1.1.205
   IMP + NAD+ + H2O → Xanthosine 5'-phosphate + NADH + H+  (cytoplasm)
   Genes: PROKKA_01220

117. Xanthosine-5'-phosphate:L-glutamine amido-ligase (AMP-forming), EC 6.3.5.2
   Xanthosine 5'-phosphate + ATP + L-Glutamine → GMP + L-Glutamate + AMP + Diphosphate  (cytoplasm)
   Genes: PROKKA_02537 or PROKKA_00973

118. N2-Acetyl-L-ornithine:2-oxoglutarate aminotransferase, EC 2.6.1.11
   N-Acetyl-L-glutamate 5-semialdehyde + L-Glutamate → 2-Oxoglutarate + N-Acetylornithine  (cytoplasm)
   Genes: PROKKA_02693

119. L-erythro-4-hydroxyglutamate:2-oxoglutarate aminotransferase, EC 2.6.1.1, 2.6.1.23
   L-erythro-4-Hydroxyglutamate + 2-Oxoglutarate → (4R)-4-Hydroxy-2-oxoglutarate + L-Glutamate  (cytoplasm)
   Genes: PROKKA_02062

120. 5-Amino-2-oxopentanoate:2-oxoglutarate aminotransferase, EC 2.6.1.9
   3-(Imidazol-4-yl)-2-oxopropyl phosphate + L-Glutamate → 2-Oxoglutarate + L-Histidinol phosphate + H+  (cytoplasm)
   Genes: PROKKA_00510

121. O-Phospho-4-hydroxy-L-threonine:2-oxoglutarate aminotransferase, EC 2.6.1.52
   2-Oxo-3-hydroxy-4-phosphobutanoate + L-Glutamate ⇌ O-Phospho-4-hydroxy-L-threonine + 2-Oxoglutarate  (cytoplasm)
   Genes: PROKKA_01986

122. L-Histidinol-phosphate phosphohydrolase, EC 3.1.3.15
   L-Histidinol phosphate + H2O → Orthophosphate + L-Histidinol  (cytoplasm)

123. Glu-tRNA(Gln):L-glutamine amido-ligase(ADP-forming), EC 6.3.5.7
   Glutaminyl-tRNA + L-Glutamate + Orthophosphate + ADP ⇌ L-Glutamyl-tRNA(Gln) + L-Glutamine + ATP  (cytoplasm)
   Genes: PROKKA_01809 and PROKKA_01808 and PROKKA_01810

124. Deamido-NAD+:L-glutamine amido-ligase (AMP-forming), EC 6.3.5.1
   Deamino-NAD+ + ATP + L-Glutamine + H2O → NAD+ + AMP + Diphosphate + L-Glutamate  (cytoplasm)
   Genes: PROKKA_00087

125. 3-Phosphoserine:2-oxoglutarate aminotransferase, EC 2.6.1.52
   3-Phosphonooxypyruvate + L-Glutamate → 2-Oxoglutarate + O-Phospho-L-serine  (cytoplasm)
   Genes: PROKKA_01986

126. O-Phospho-L-serine phosphohydrolase, EC 3.1.3.3
   O-Phospho-L-serine + H2O → Orthophosphate + L-Serine  (cytoplasm)
   Genes: PROKKA_01285 or PROKKA_01819

127. L-serine ammonia-lyase, EC 4.3.1.17, 4.3.1.19
   L-Serine → Pyruvate + Ammonia  (cytoplasm)
   Genes: PROKKA_02158 or PROKKA_03664 or PROKKA_01802 or PROKKA_02716

Subsystem: Metabolic pathways